ethylene glycol degradation (MetaCyc pathway; reactions matched in BKMS-react)

1. ethylene glycol + NAD+ = glycolaldehyde + NADH + H+
   enzyme: alcohol dehydrogenase (EC 1.1.1.1) [Homo sapiens ADH1A, ADH1B, ADH1C, ADH6, ADH7, ADH5; Mus musculus Adh1, Adh7, Adh5; Saccharomyces cerevisiae S288C ADH1, ADH2, ADH3, ADH4, ADH5, SFA1; Escherichia coli K-12 yiaY, adhE, adhP, eutG, frmA; Arabidopsis thaliana ADH1, At1g22430, At1g22440, At1g32780, At1g64710, At4g22110, At5g24760, At5g42250, ADH2]; L-iditol 2-dehydrogenase (EC 1.1.1.14) [Homo sapiens SORD; Mus musculus Sord; Bacillus subtilis subsp. subtilis str. 168 gutB]; 3-methylbutanal reductase (EC 1.1.1.265) [Saccharomyces cerevisiae S288C GRE2]; glycerol dehydrogenase (EC 1.1.1.6) [Escherichia coli K-12 gldA]; lactaldehyde reductase (EC 1.1.1.77) [Escherichia coli K-12 fucO]; glycerol-3-phosphate dehydrogenase (NAD+) (EC 1.1.1.8) [Homo sapiens GPD1L, GPD1; Mus musculus Gpd1l, Gpd1; Saccharomyces cerevisiae S288C GPD1, GPD2; Arabidopsis thaliana DHAPRD, GLY1, At3g07690, GPDHC1]
   note: natural substrates
   ids: KEGG R01781; MetaCyc GLYCOLALDREDUCT-RXN; SABIO-RK 1874; BRENDA BS188645
2. glycolaldehyde + NAD+ + H2O = glycolate + NADH + H+
   enzyme: aminobutyraldehyde dehydrogenase (EC 1.2.1.19) [Homo sapiens ALDH1A1, ALDH9A1, ALDH2; Mus musculus Aldh1a1, Aldh9a1, Aldh2; Escherichia coli K-12 patD, puuC; Arabidopsis thaliana ALDH10A8, ALDH10A9]; glycolaldehyde dehydrogenase (EC 1.2.1.21) [Escherichia coli K-12 aldA]; lactaldehyde dehydrogenase (EC 1.2.1.22) [Escherichia coli K-12 aldA]; succinate-semialdehyde dehydrogenase (NAD+) (EC 1.2.1.24) [Homo sapiens ALDH2, ALDH5A1; Mus musculus Aldh2, Aldh5a1; Escherichia coli K-12 puuC; Arabidopsis thaliana ALDH5F1]; aldehyde dehydrogenase (NAD+) (EC 1.2.1.3) [Homo sapiens ALDH1A1, ALDH1B1, ALDH3A2, ALDH3B2, ALDH7A1, ALDH9A1, ALDH2; Mus musculus Aldh1a1, Aldh1a7, Aldh1b1, Aldh3a2, Aldh3b2, Aldh3b3, Aldh7a1, Aldh9a1, Aldh2; Saccharomyces cerevisiae S288C ALD2, ALD3, HFD1; Arabidopsis thaliana ALDH22A1, ALDH2B4, ALDH2B7, ALDH2C4, ALDH3F1, ALDH3H1, ALDH3I1, ALDH7B4; Bacillus subtilis subsp. subtilis str. 168 ywdH, aldX, dhaS, aldY]; aldehyde dehydrogenase (NADP+) (EC 1.2.1.4) [Saccharomyces cerevisiae S288C ALD5, ALD6; Escherichia coli K-12 aldB]; aldehyde dehydrogenase [NAD(P)+] (EC 1.2.1.5) [Homo sapiens ALDH3A1, ALDH3B1; Mus musculus Aldh3a1, Aldh3b1; Saccharomyces cerevisiae S288C ALD4]; fluoroacetaldehyde dehydrogenase (EC 1.2.1.69); betaine-aldehyde dehydrogenase (EC 1.2.1.8) [Homo sapiens ALDH7A1; Mus musculus Aldh7a1; Escherichia coli K-12 betA, betB; Arabidopsis thaliana ALDH10A8, ALDH10A9; Bacillus subtilis subsp. subtilis str. 168 gbsA]
   note: natural substrates
   ids: KEGG R01333; MetaCyc GLYCOLALD-DEHYDROG-RXN; SABIO-RK 434; BRENDA BR36774
Gene names in square brackets are Swiss-Prot proteins with that EC number.